Reaction: L-dehydroascorbate (MNXM1108063) + all-trans-antheraxanthin (MNXM586) + H2O (WATER) = L-ascorbate (MNXM727871) + all-trans-violaxanthin (MNXM738452)
Mass and charge balanced.

The same reaction in each source database:
- MetaCyc: violaxanthin + L-ascorbate => antheraxanthin + dehydroascorbate + H2O
- Rhea: all-trans-violaxanthin + L-ascorbate = all-trans-antheraxanthin + L-dehydroascorbate + H2O

Names: VDE; violaxanthin:ascorbate oxidoreductase

Source identifiers: MetaCyc RXN-7984, Rhea 15353
MetaNetX MNXR192349
